FGF18: pathway-derived functional interactions
Reactome functional interaction network. Organism: Homo sapiens.

- FGF18 acts on [activation, catalysis] HRAS, KRAS, NRAS.
- FGF18 acts on [catalysis, same complex, shared input] RPS27A, UBA52, UBB, UBC.
- FGF18 acts on and is acted on by [catalysis, same complex, shared input] FGFR2, FGFR3, FGFR4, FRS2.
- FGF18 acts on and is acted on by [catalysis, shared input] FGF1, FGF10, FGF16, FGF17, FGF19, FGF2, FGF20, FGF22, FGF23, FGF3, FGF4, FGF5, FGF6, FGF7, FGF8, FGF9, KLB.
- FGF18 is acted on by [activation] IL1RAP, IL1RL1, IL33, IRAK1, IRAK4, MYD88, TRAF6.
- FGF18 is acted on by [catalysis] MAPK1, MAPK3.
- FGF18 is acted on by [expression control] NR3C1.
- FGF18 is functionally linked, without direction, to [same complex, shared input] CBL, FRS3, GAB1, GRB2, PIK3CA, PIK3R1, PLCG1, PTPN11, SHC1, SOS1.
- FGF18 is functionally linked, without direction, to [same complex] PIK3CB, PIK3R2.